Saccharomyces cerevisiae S288C: enzymatic reactions outside pathways, EC 4.6

Source: YeastPathways

Reactions:
- ATP => cyclic-AMP + diphosphate (EC 4.6.1.1; ADENYLATECYC-RXN)
   enzyme: adenylate cyclase, gene not recorded (protein CPX-695)
- a polycistronic tRNA precursor => a 5'-half-tRNA molecule with a 2',3'-cyclic phosphate end + a 3'-half-tRNA molecule with a 5'-OH end + a tRNA intron with a 2',3'-cyclic phosphate and a 5'-hydroxyl terminus (EC 4.6.1.16; 3.1.27.9-RXN)
   enzyme: tRNA-splicing endonuclease, encoded by SEN54 (YPL083C) + SEN34 (YAR008W) + SEN15 (YMR059W) + SEN2 (YLR105C); evidence: experimental, PMID 2211694
- a ribonucleic acid + H2O => an [RNA]-3'-ribonucleoside-3'-phosphate + a 5'-hydroxy-ribonucleotide-3'-[RNA] + H+ (EC 4.6.1.19; 3.1.27.5-RXN)
   enzyme: ribonuclease T2, encoded by RNY1 (YPL123C)
